Tetrahydrofolate interconversion in Acetivibrio thermocellus (strain ATCC 27405 / DSM 1237 / JCM 9322 / NBRC 103400 / NCIMB 10682 / NRRL B-4536 / VPI 7372) (Clostridium thermocellum)

Class: One-carbon metabolism

Member: Formate--tetrahydrofolate ligase, gene fhs (Cthe_2399), UniProt A3DI22, EC 6.3.4.3
  (6S)-5,6,7,8-tetrahydrofolate + formate + ATP = (6R)-10-formyltetrahydrofolate + ADP + phosphate [RHEA:20221]
  Evidence for the pathway: by sequence model
Member: Bifunctional protein FolD, gene folD (Cthe_1093), UniProt A3DEE6, EC 1.5.1.5, 3.5.4.9
  (6R)-5,10-methylene-5,6,7,8-tetrahydrofolate + NADP(+) = (6R)-5,10-methenyltetrahydrofolate + NADPH [RHEA:22812]
  (6R)-5,10-methenyltetrahydrofolate + H2O = (6R)-10-formyltetrahydrofolate + H(+) [RHEA:23700]
  Function: Catalyzes the oxidation of 5,10-methylenetetrahydrofolate to 5,10-methenyltetrahydrofolate and then the hydrolysis of 5,10-methenyltetrahydrofolate to 10-formyltetrahydrofolate.
  Evidence for the pathway: by sequence model
Member: Serine hydroxymethyltransferase, gene glyA (Cthe_1058), UniProt A3DEB1, EC 2.1.2.1
  (6R)-5,10-methylene-5,6,7,8-tetrahydrofolate + glycine + H2O = (6S)-5,6,7,8-tetrahydrofolate + L-serine [RHEA:15481]
  Cofactors: pyridoxal 5'-phosphate
  Location: Cytoplasm
  Evidence for the pathway: by sequence model
